Relations of Homo sapiens TSPAN2 in Comparative Toxicogenomics Database, through Pathway Commons
This database curates links between chemicals and genes. Its gene-to-gene pairs are inferred by rule, often only because both genes are linked to the same chemical, so the cited papers may not show a direct effect.

TSPAN2 has its expression controlled by NOG [PMID 27188386].
TSPAN2 is affected by 17beta-estradiol [PMID 22574217]; 2,3,7,8-tetrachlorodibenzodioxine [PMID 21296121]; Dasatinib [PMID 20579391]; N(alpha)-methyl-L-tryptophan [PMID 31054353]; aflatoxin B1 [PMID 27153756]; all-trans-retinoic acid [PMID 20488242, 33167477]; aristolochic acid A [PMID 33212167]; benzo[a]pyrene [PMID 20064835, 27901495]; bisphenol A [PMID 20170705, 25181051, 27685785, 30816183, 32528016, 34947998]; carbamazepine [PMID 25979313]; cisplatin [PMID 22023808, 27392435]; cyclosporin A [PMID 27989131]; dorsomorphin [PMID 27188386]; glycidyl methacrylate [PMID 36641056]; lead(0) [PMID 19921347, 28903495]; nickel sulfate [PMID 22714537]; rofecoxib [PMID 17070997]; sodium arsenite [PMID 34032870]; sunitinib [PMID 31533062]; trichostatin A [PMID 24935251, 26272509, 27188386]; triclosan [PMID 30510588]; valproic acid [PMID 23179753, 23665938, 24935251, 25979313, 27188386].